Curated chemical-gene interactions, Comparative Toxicogenomics Database
Organism: Mytilus galloprovincialis

The compound results in increased expression of mRNA:
- CAT, GSTP1 (PMID 24316436)
- ABCB1 (PMID 25956639)

The compound results in increased transport of protein:
- ABCB1 (PMID 25956639)

The compound results in increased activity of protein:
- CASP3 (PMID 16339863)

The compound results in increased expression of:
- HSPA12A (PMID 25705660)

Interactions in context:
- titanium dioxide inhibits the reaction [the compound results in increased expression of ABCB1 mRNA] (PMID 25956639)
- bisindolylmaleimide I inhibits the reaction [the compound results in increased expression of CAT mRNA] (PMID 24316436)
- cariporide inhibits the reaction [the compound results in increased expression of CAT mRNA] (PMID 24316436)
- Go 6976 inhibits the reaction [the compound results in increased expression of CAT mRNA] (PMID 24316436)
- Wortmannin inhibits the reaction [the compound results in increased expression of CAT mRNA] (PMID 24316436)
- bisindolylmaleimide I inhibits the reaction [the compound results in increased expression of GSTP1 mRNA] (PMID 24316436)
- cariporide inhibits the reaction [the compound results in increased expression of GSTP1 mRNA] (PMID 24316436)
- Wortmannin inhibits the reaction [the compound results in increased expression of GSTP1 mRNA] (PMID 24316436)

Effects on cell and tissue processes:
- bisindolylmaleimide I inhibits the reaction [the compound results in increased cellular lipid catabolic process], in Hemocytes (PMID 24316436)
- the compound results in increased cellular lipid catabolic process, in Hemocytes (PMID 24316436)
- cariporide inhibits the reaction [the compound results in increased cellular lipid catabolic process], in Hemocytes (PMID 24316436)
- Colforsin inhibits the reaction [the compound results in increased cellular lipid catabolic process], in Hemocytes (PMID 24316436)
- diphenyleneiodonium inhibits the reaction [the compound results in increased cellular lipid catabolic process], in Hemocytes (PMID 24316436)
- Go 6976 inhibits the reaction [the compound results in increased cellular lipid catabolic process], in Hemocytes (PMID 24316436)
- Wortmannin inhibits the reaction [the compound results in increased cellular lipid catabolic process], in Hemocytes (PMID 24316436)
- bisindolylmaleimide I inhibits the reaction [the compound results in increased cellular response to DNA damage stimulus], in Hemocytes (PMID 24316436)
- the compound results in increased cellular response to DNA damage stimulus, in Hemocytes (PMID 24316436)
- the compound results in increased cellular response to DNA damage stimulus, in Gills (PMID 25956639)
- cariporide inhibits the reaction [the compound results in increased cellular response to DNA damage stimulus], in Hemocytes (PMID 24316436)
- Colforsin inhibits the reaction [the compound results in increased cellular response to DNA damage stimulus], in Hemocytes (PMID 24316436)
- diphenyleneiodonium inhibits the reaction [the compound results in increased cellular response to DNA damage stimulus], in Hemocytes (PMID 24316436)
- Go 6976 inhibits the reaction [the compound results in increased cellular response to DNA damage stimulus], in Hemocytes (PMID 24316436)
- titanium dioxide inhibits the reaction [the compound results in increased cellular response to DNA damage stimulus], in Gills (PMID 25956639)
- Wortmannin inhibits the reaction [the compound results in increased cellular response to DNA damage stimulus], in Hemocytes (PMID 24316436)
- the compound results in increased glutathione transferase activity, in Gills (PMID 25956639)
- titanium dioxide inhibits the reaction [the compound results in increased glutathione transferase activity], in Gills (PMID 25956639)
- the compound results in increased nitric oxide biosynthetic process, in Gills (PMID 25956639)
- [titanium dioxide co-treated with the compound] results in increased nitric oxide biosynthetic process, in Gills (PMID 25956639)
- bisindolylmaleimide I inhibits the reaction [the compound results in increased reactive oxygen species metabolic process], in Hemocytes (PMID 24316436)
- the compound results in increased reactive oxygen species metabolic process, in Hemocytes (PMID 24316436)
- cariporide inhibits the reaction [the compound results in increased reactive oxygen species metabolic process], in Hemocytes (PMID 24316436)
- Colforsin inhibits the reaction [the compound results in increased reactive oxygen species metabolic process], in Hemocytes (PMID 24316436)
- diphenyleneiodonium inhibits the reaction [the compound results in increased reactive oxygen species metabolic process], in Hemocytes (PMID 24316436)
- Go 6976 inhibits the reaction [the compound results in increased reactive oxygen species metabolic process], in Hemocytes (PMID 24316436)
- Wortmannin inhibits the reaction [the compound results in increased reactive oxygen species metabolic process], in Hemocytes (PMID 24316436)
- bisindolylmaleimide I inhibits the reaction [the compound results in increased superoxide anion generation], in Hemocytes (PMID 24316436)
- the compound results in increased superoxide anion generation, in Hemocytes (PMID 24316436)
- cariporide inhibits the reaction [the compound results in increased superoxide anion generation], in Hemocytes (PMID 24316436)
- Colforsin inhibits the reaction [the compound results in increased superoxide anion generation], in Hemocytes (PMID 24316436)
- diphenyleneiodonium inhibits the reaction [the compound results in increased superoxide anion generation], in Hemocytes (PMID 24316436)
- Go 6976 inhibits the reaction [the compound results in increased superoxide anion generation], in Hemocytes (PMID 24316436)
- Wortmannin inhibits the reaction [the compound results in increased superoxide anion generation], in Hemocytes (PMID 24316436)

Compound: Cadmium Chloride (MeSH D019256)
